Disruption, Sarcomere assembly
Key event 1537, AOP-Wiki

Level of organisation: Cellular
Upstream events: Disruption, Intracellular calcium mobilization
Downstream events: Decrease, Cardiac contractility

Part of:
- L-type calcium channel blockade leading to heart failure via decrease in cardiac contractility (AOP 261, as key event)